Model depicting an indirect pathway linking expression of activated Notch (NotchIC) with the inhibition of E2A
Disruption of pre-TCR expression accelerates lymphomagenesis in E2A-deficient mice. Isaac Engel, et al. Proc Natl Acad Sci U S A. 2002 Aug 20;99(17):11322-11327. PMC123255, Fig 5

Model depicting an indirect pathway linking expression of activated Notch (NotchIC) with the inhibition of E2A. NotchIC has been shown to activate the pre-Tα promoter through association with the CSL transcription factor, and thus may induce aberrantly high levels of the pre-TCR complex (). Signaling through the antigen receptor complex in thymocytes acts to inhibit E2A activity, at least in part through the induction of Id3 transcription by a Ras/mitogen-activated protein kinase (Ras/MAPK)-dependent pathway that activates the early growth response gene 1 (Egr-1) ().

Candidate Homo sapiens genes, from OCR of the figure and alias matching: MAPK1, MAPK14, TCF3, MAPK10, MAPK9, EGR1, CD247, HRAS, MAPK12, ID3, MAPK3, CSHL1, MAPK11, MAPK8, CD3G, CD3E, KRAS, NRAS, MAPK13, CD3D
